Left side:
- N-(15Z-tetracosenoyl)-ethanolamine [N-(15Z-tetracosenoyl)ethanolamine]: CHEBI:146187; formula C26H51NO2, charge 0; SMILES CCCCCCCC/C=C\CCCCCCCCCCCCCC(=O)NCCO
- H2O [water]: CHEBI:15377; formula H2O, charge 0; SMILES O
Right side:
- (15Z)-tetracosenoate: CHEBI:32392; formula C24H45O2, charge -1; SMILES CCCCCCCC/C=C\CCCCCCCCCCCCCC(=O)[O-]
- ethanolamine [ethanolaminium(1+)]: CHEBI:57603; formula C2H8NO, charge 1; SMILES [NH3+]CCO
Reaction SMILES (left to right): CCCCCCCC/C=C\CCCCCCCCCCCCCC(=O)NCCO.[H]O[H]>>CCCCCCCC/C=C\CCCCCCCCCCCCCC(=O)[O-].[NH3+]CCO
Status: approved, chemically balanced.

Enzymes curated in Swiss-Prot (5 proteins, 5 organisms):
- Caenorhabditis elegans: faah-1, Fatty acid amide hydrolase 1 (Q17449; physiological direction left-to-right; by similarity)
- Homo sapiens (Human): FAAH, Fatty-acid amide hydrolase 1 (O00519; physiological direction left-to-right; by similarity)
- Mus musculus (Mouse): Faah, Fatty-acid amide hydrolase 1 (O08914; physiological direction left-to-right; curator inference; PMID:15533037)
- Rattus norvegicus (Rat): Faah, Fatty-acid amide hydrolase 1 (P97612; physiological direction left-to-right; by similarity)
- Sus scrofa (Pig): FAAH, Fatty-acid amide hydrolase 1 (Q9TUI8; physiological direction left-to-right; by similarity)

Literature: PMID:15533037

These participants make up RHEA:63144: N-(15Z-tetracosenoyl)-ethanolamine + H2O = (15Z)-tetracosenoate + ethanolamine
Specific form of: an N-acylethanolamine + H2O = ethanolamine + a fatty acid (RHEA:39995)
